Ethanolamine degradation in Enterococcus faecalis (strain ATCC 700802 / V583)

Class: Amine and polyamine degradation

Member: Ethanolamine ammonia-lyase small subunit, gene eutC (EF_1627), UniProt Q834L8, EC 4.3.1.7
  ethanolamine = acetaldehyde + NH4(+) [RHEA:15313]
  Cofactors: adenosylcob(III)alamin
  Location: Bacterial microcompartment
  Function: Catalyzes the deamination of various vicinal amino-alcohols to oxo compounds. Allows this organism to utilize ethanolamine as the sole source of nitrogen and carbon in the presence of external vitamin B12.
  Evidence for the pathway: by sequence model
